Jrk (MGI:MGI:106214)
GO-CAM causal activity model. Organism: Mus musculus.

Annotated activities:
- Jrk has mRNA binding [PMID 11756500]
Other statements:
- Jrk (located in cytoplasm) [PMID 11756500]
- Jrk (located in not ribosome) [PMID 11756500]
- Jrk (located in nucleus) [PMID 11756500]
- Jrk (part of ribonucleoprotein complex) [PMID 11756500]